Hmg20a (MGI:MGI:1914117)
GO-CAM causal activity model. Organism: Mus musculus.

Annotated activities:
- Hmg20a acts causally upstream of or within negative regulation of neuron differentiation [genetic interaction: PMID 22570500]
- Hmg20a acts causally upstream of or within negative regulation of transcription by RNA polymerase II [mutant phenotype: PMID 22570500]
- Hmg20a acts causally upstream of or within negative regulation of protein sumoylation (input Hmg20b) [mutant phenotype: PMID 22570500]
- Hmg20a has protein binding; input Hmg20b [physical interaction: PMID 22570500]
Other statements:
- Hmg20a (located in nucleus) [direct assay: PMID 22570500]